Reaction: 4alpha,14alpha-dimethyl-5alpha-cholesta-8,24-dien-3beta-ol (MNXM10242) + 3 Reduced flavin (MNXM728242) + 3 O2 (MNXM735438) = 4alpha-methyl-5alpha-cholesta-8,14,24-trien-3beta-ol (MNXM10265) + formate (MNXM39) + 3 Flavin (MNXM729101) + 4 H2O (WATER)
Not balanced or not checked.
Compounds:
- 4alpha,14alpha-dimethyl-5alpha-cholesta-8,24-dien-3beta-ol (MNXM10242; metacycM:CPD-12852), C29H48O, charge 0, SMILES CC(C)=CCC[C@@H](C)[C@H]1CC[C@@]2(C)C3=C(CC[C@]12C)[C@@]1(C)CC[C@H](O)[C@@H](C)[C@@H]1CC3
- Reduced flavin (MNXM728242; seedM:cpd21035), C12H11N4O2*, charge 0, SMILES [*]N1C2=CC(C)=C(C)C=C2NC2C(=O)NC(=O)N=C21
- O2 (MNXM735438; chebi:15379), O2, charge 0, SMILES O=O
- 4alpha-methyl-5alpha-cholesta-8,14,24-trien-3beta-ol (MNXM10265; metacycM:CPD-12853), C28H44O, charge 0, SMILES CC(C)=CCC[C@@H](C)[C@H]1CC=C2C3=C(CC[C@@]21C)[C@@]1(C)CC[C@H](O)[C@@H](C)[C@@H]1CC3
- formate (MNXM39; chebi:15740), CHO2, charge -1, SMILES [H]C(=O)[O-]
- Flavin (MNXM729101; seedM:cpd11630), C12H9N4O2*, charge 0, SMILES [*]N1C2=CC(C)=C(C)C=C2N=C2C(=O)NC(=O)N=C21
- H2O (WATER; mnx:WATER), H2O, charge 0, SMILES [H]O[H]

The same reaction in each source database:
- ModelSEED: 3 O2 + 3 Reduced flavin + 29-norlanosterol = 4 H2O + Formate + 4 H+ + 3 Flavin + 4alpha-methyl-5alpha-cholesta-8,14,24-trien-3beta-ol

Names: 4alpha,14alpha-dimethyl-5alpha-cholesta-8,24-dien-3beta-ol 14-demethylase

Source identifiers: ModelSEED rxn44854
MetaNetX MNXR185969
